Pathway: 2-deoxy-D-ribose 1-phosphate degradation
Organism: Corynebacterium diphtheriae (strain ATCC 700971 / NCTC 13129 / Biotype gravis)

Class: Carbohydrate degradation

Sub-pathway: D-glyceraldehyde 3-phosphate and acetaldehyde from 2-deoxy-alpha-D-ribose 1-phosphate
Step 2 of 2: Deoxyribose-phosphate aldolase, gene deoC (DIP0273), UniProt Q6NJX0, EC 4.1.2.4
  2-deoxy-D-ribose 5-phosphate = D-glyceraldehyde 3-phosphate + acetaldehyde [RHEA:12821]
  Location: Cytoplasm
  Function: Catalyzes a reversible aldol reaction between acetaldehyde and D-glyceraldehyde 3-phosphate to generate 2-deoxy-D-ribose 5-phosphate.
  Evidence for the pathway: by sequence model
